Data on one enzyme class from the literature (BRENDA) (part 1 of 5)

Natural substrates and products:
- both gene products of protein phosphatase 1, PP1, (catalytic subunit of the myosin phosphatase) ppp1cba and ppp1cbb interact with Mypt1 (regulatory subunit of the myosin phosphatase) and assemble an active myosin phosphatase complex; Danio rerio [Jayashankar 2013]
- insulin stimulates the binding of MRIP (myosin phosphatase Rho-interacting protein) to MYPT1 in a dose- and time-dependent manner, as determined by immunoprecipitation; Rattus norvegicus [Lee 2012]
- involved in force regulation in smooth muscle, the relative expression of splice-in/splice-out myosin-targeting subunit isoforms determines the magnitude of agonist-induced force enhancement/Ca2+ sensitization; Gallus gallus [Richards 2002]
- involved in smooth muscle relaxation; Sus scrofa [Etter 2001]
- involved in the regulation of smooth muscle contraction, regulation of the MLCP activity; Oryctolagus cuniculus [Niiro 2003]
- myosin phosphatase subunits protein phosphatase 1beta (PP1beta) and myosin phosphatase targeting subunit (Mypt1) interact with transcription factor Nkx2.5 and inhibit its transcriptional activity; Homo sapiens [Ryan 2013]
- plays a key role in platelet function; Homo sapiens [Muranyi 1998]
- pulmonary hypertension down-regulates pulmonary vascular MLCP expression, the maintenance of a high pulmonary vascular resistance may be secondary to abnormalities in tissue content and/or activity of MLCP; Ovis aries [Belik 1998]
- thrombin activates the Rho/Rho kinase pathway to inactivate myosin light chain phosphatase as part of a signaling network that controls myosin light chain phosphorylation and contraction in endothelial cells; Homo sapiens [Essler 1998]
- together with myosin light chain kinase key regulatory enzyme of smooth muscle; Meleagris gallopavo [Sobieszek 1997]
- two forms of SMP-I, the intact form and the catalytic subunit, may act in an opposite manner to regulate smooth muscle contraction in vivo; Meleagris gallopavo [Pato 1983]
- [myosin light-chain] phosphate + H2O -> [myosin light-chain] + phosphate; Physarum polycephalum, Homo sapiens [Okada 2010, Kim 2012]
- [myosin light-chain] phosphate + H2O -> [myosin light-chain] + phosphate (substrate is regulatory light chain (LC20) of myosin II, MLCP-mediated dephosphorylation of LC20 at Ser19); Rattus norvegicus [Cole 2011]
- myosin light-chain phosphate + H2O -> myosin light-chain + phosphate (dephosphorylation of the myosin regulatory light chain of myosin, which is phosphorylated at various sites at its N-terminal region); Meleagris gallopavo, Meleagris gallopavo MLCP [Ikebe 1999]
- myosin light-chain phosphate + H2O -> myosin light-chain + phosphate (important role in regulating myofibroblast contraction, Rho/Rho kinase-mediated inhibition of MLCPPase is necessary for lysophosphatidic acid-promoted myofibroblast contraction, in contrast to smooth muscle cells, in which MLCPPase activity only regulates the sensitivity of the contractile response to Ca2+); Homo sapiens [Parizi 2000]
- myosin light-chain phosphate + H2O -> myosin light-chain + phosphate (key smooth muscle regulatory protein, MLCP is required for muscle relaxation); Ovis aries [Belik 1998]
- myosin light-chain phosphate + H2O -> myosin light-chain + phosphate (plays a critical regulatory role in the Ca2+ sensitivity of myosin phosphorylation and smooth muscle contraction); Oryctolagus cuniculus [Kitazawa 2003]
- myosin light-chain phosphate + H2O -> myosin light-chain + phosphate (reaction is a prerequisite for the actin activation of the myosin Mg2+-ATPase); Meleagris gallopavo [Pato 1988]
- myosin light-chain phosphate + H2O -> myosin light-chain + phosphate (role in the variable coupling between force and myosin light chain phosphorylation); Gallus gallus [Schmidt 1995]
- phosphorylated myosin + H2O -> myosin + phosphate (dephosphorylates myosin in vivo, dephosphorylation of the myosin regulatory light chain, which is phosphorylated at various sites at its N-terminal region); Meleagris gallopavo, Meleagris gallopavo MLCP [Ikebe 1999]
- phosphorylated myosin-light chain kinase + H2O -> myosin light-chain kinase + phosphate (SMP-I modulates the activity of myosin-light chain kinase); Meleagris gallopavo [Pato 1983]
- radixin + H2O -> ? (an ERM protein); Homo sapiens [Kim 2012]

Substrates and products:
- 130 kDa subunit MLCPa: elongated structure with 3 globular domains connected by flexible strands; Gallus gallus, Gallus gallus MLCP [Zhang 1997]
- KAMPPase: kinase- and myosin-associated protein phosphatase, functional multienzyme complex composed of a myofibrillar form of smooth muscle myosin light chain phosphatase and myosin light chain kinase with or without calmodulin, regulation of the phosphatase activity; Meleagris gallopavo [Sobieszek 1997]
- enzyme binds to vesicles of acidic phospholipids, i.e. phosphatidylserine, phosphatidylinositol and phosphatidic acid, but not to neutral phospholipids, phosphatidylserine binding decreases by increasing ionic strength and Mg2+ concentration, phospholipid binding is associated with the C-terminal part of the 130/133 kDa myosin-binding subunit and the 20 kDa regulatory subunit; Gallus gallus [Ito 1997]
- interactions among the 38 kDa catalytic subunit PP1c, the 130 kDa and the 20 kDa non-catalytic subunits M130 and M20 or fragments of them, M130 has 2 binding sites for PP1c: one site in the N-terminal 38 residues and a weaker site in the ankyrin repeats region, activation of phosphatase and binding of PP1c and substrate are properties of the N-terminal one-third of M130; Gallus gallus [Hirano 1997]
- regulation mechanism of MLCP activity; Sus scrofa [Etter 2001]
- regulation of the MLCP activity; Oryctolagus cuniculus [Niiro 2003]
- role of the heart-specific small regulatory subunit hHS-M21 of MLCP; Homo sapiens [Arimura 2001]
- studies with fragments of the 110 kDa subunit on their ability to regulate relaxation and 20 kDa myosin light-chain dephosphorylation of rabbit permeabilized portal vein induced by the catalytic subunit PP1C; Rattus norvegicus, Sus scrofa, Sus scrofa SMPP-1M [Gailly 1996]
- [myosin light-chain] phosphate + H2O -> [myosin light-chain] + phosphate; Rattus norvegicus [Cole 2011]
- [myosin light-chain] phosphate + H2O -> [myosin light-chain] + phosphate (substrate is phosphorylated Physarum myosin II); Physarum polycephalum [Okada 2010]
- [myosin regulatory light chain] phosphate + H2O -> [myosin regulatory light chain] + phosphate (from chicken gizzard); Sus scrofa [Khromov 2009]
- histone deacetylase 7 phosphate + H2O -> histone deacetylase 7 + phosphate (HDAC7, dephosphorylation induces reimport into the nucleus); Mus musculus, Mus musculus BALB/c [Parra 2007]
- myosin light-chain phosphate + H2O -> myosin light-chain + phosphate; Meleagris gallopavo, Homo sapiens, Gallus gallus, Gallus gallus MLCP, Oryctolagus cuniculus, Rattus norvegicus, Mammalia, Rattus norvegicus Sprague-Dawley, Mus musculus, Mus musculus BALB/c, Danio rerio [Sobieszek 1997, Houston 1987, Zhang 1997, Schmidt 1995, Kitazawa 2003, Ito 1997, Niiro 2003, Parizi 2000, Lu 2008, Matsumura 2007, Okamoto 2006, Jeon 2007, Parra 2007, Tomasek 2006, Sharma 2008, Wang 2009, Ratz 2009, Jayashankar 2013]
- myosin light-chain phosphate + H2O -> myosin light-chain + phosphate (110 kDa/21 kDa complex accelerates dephosphorylation induced by the catalytic subunit PP1C by 1.6fold, the N-terminal sequence 1-309 of the 110 kDa subunit is sufficient to enhance the PP1C activity in muscle); Sus scrofa, Sus scrofa SMPP-1M [Gailly 1996]
- myosin light-chain phosphate + H2O -> myosin light-chain + phosphate (20 kDa myosin light chain); Meleagris gallopavo, Gallus gallus, Sus scrofa, Sus scrofa SMPP-1M, Ovis aries, Homo sapiens [Pato 1983, Sato 2001, Gailly 1996, Belik 1998, Richards 2002, Etter 2001, Muranyi 1998, Hirano 1997, Hartshorne 1998, Ogut 2008]
- myosin light-chain phosphate + H2O -> myosin light-chain + phosphate (38 kDa catalytic subunit PP1c and holoenzyme are active, the 130 kDa subunit M130 activates PP1c activity, effect of truncation mutants of M130 on PP1c activity); Gallus gallus, Meleagris gallopavo [Hirano 1997]
- myosin light-chain phosphate + H2O -> myosin light-chain + phosphate (PP-2A: 30fold more effective in dephosphorylating myosin P-light-chains than native myosin, 10fold more active towards myosin P-light-chains than phosphorylase A); Bos taurus, Oryctolagus cuniculus [Chisholm 1988]
- myosin light-chain phosphate + H2O -> myosin light-chain + phosphate (SMP-I, -II, -III and -IV are active); Meleagris gallopavo [Pato 1988]
- myosin light-chain phosphate + H2O -> myosin light-chain + phosphate (chicken gizzard 20 kDa myosin light-chain phosphate); Oryctolagus cuniculus [Borman 2009]
- myosin light-chain phosphate + H2O -> myosin light-chain + phosphate (from bovine stomach); Gallus gallus [Sato 2001]
- myosin light-chain phosphate + H2O -> myosin light-chain + phosphate (from smooth muscle); Homo sapiens [Essler 1998]
- myosin light-chain phosphate + H2O -> myosin light-chain + phosphate (from turkey gizzard); Ovis aries [Belik 1998]
- myosin light-chain phosphate + H2O -> myosin light-chain + phosphate (holoenzyme and isolated catalytic subunit are active); Meleagris gallopavo [Pato 1983]
- myosin light-chain phosphate + H2O -> myosin light-chain + phosphate (isozyme PP-1G dephosphorylates myosin, myosin P-light-chain and phosphorylase A at comparable rates); Oryctolagus cuniculus [Chisholm 1988]
- myosin light-chain phosphate + H2O -> myosin light-chain + phosphate (isozyme PP-1M is more active towards native myosin than isolated myosin P-light-chains or phosphorylase A); Bos taurus, Oryctolagus cuniculus [Chisholm 1988]
- myosin light-chain phosphate + H2O -> myosin light-chain + phosphate (muscle); Drosophila melanogaster, Homo sapiens, Oryctolagus cuniculus, Canis lupus familiaris, Canis lupus familiaris Madin Darby, Rattus norvegicus, Sus scrofa [Mitonaka 2007, Kirchner 2007, Lee 2007, Azam 2007, Watanabe 2007, Koga 2007, Eto 2007]
- myosin light-chain phosphate + H2O -> myosin light-chain + phosphate (myosin regulatory light chain RLC from chicken gizzard, specificity of MLCP toward various phosphorylation sites of RCL, N-terminal region of RLC plays an important role in substrate recognition); Meleagris gallopavo, Meleagris gallopavo MLCP [Ikebe 1999]
- myosin light-chain phosphate + H2O -> myosin light-chain + phosphate (the 130 kDa subunit and the 20 kDa subunit enhance activity of the catalytic subunit towards heavy meromyosin or the isolated P-light-chain from smooth muscle); Gallus gallus, Gallus gallus PP-1 [Alessi 1992]
- myosin regulatory light-chain phosphate + H2O -> myosin regulatory light-chain + phosphate (nonmuscle); Drosophila melanogaster, Canis lupus familiaris, Canis lupus familiaris Madin Darby [Mitonaka 2007, Watanabe 2007]
- P-MLC20 + H2O -> MLC20 + phosphate (P-MLC20: phospho-peptide mimicking MLC20(3-26:P-Ser19)); Homo sapiens [Khasnis 2014]
- phosphorylated glycogen synthase + H2O -> glycogen synthase + phosphate (the 130 kDa subunit and the 20 kDa subunit suppress activity of the catalytic subunit towards phosphorylase A and glycogen synthase); Gallus gallus, Gallus gallus PP-1 [Alessi 1992]
- phosphorylated heavy meromyosin + H2O -> heavy meromyosin + phosphate (a chymotryptic fragment of myosin, only SMP-III and SMP-IV are active, SMP-I and SMP-II not); Meleagris gallopavo [Pato 1988]
- phosphorylated heavy meromyosin + H2O -> heavy meromyosin + phosphate (from turkey gizzard); Ovis aries [Belik 1998]
- phosphorylated heavy meromyosin + H2O -> heavy meromyosin + phosphate (the 130 kDa subunit and the 20 kDa subunit enhance activity of the catalytic subunit towards heavy meromyosin or the isolated P-light-chain from smooth muscle); Gallus gallus, Gallus gallus PP-1 [Alessi 1992]
- phosphorylated myosin + H2O -> myosin + phosphate; Meleagris gallopavo, Gallus gallus, Sus scrofa, Sus scrofa SMPP-1M, Homo sapiens [Sobieszek 1997, Ito 1997, Gailly 1996, Essler 1998, Hartshorne 1998, Iwasaki 2013]
- phosphorylated myosin + H2O -> myosin + phosphate (catalytic subunit is active, holoenzyme not); Meleagris gallopavo [Pato 1983]

Enzyme: EC 3.1.3.53: [myosin-light-chain] phosphatase.
Protein:
- Homo sapiens, Gallus gallus, Rattus norvegicus, Mus musculus, Bos taurus, Sus scrofa, Mammalia, Oryctolagus cuniculus, Meleagris gallopavo, Physarum polycephalum, Drosophila melanogaster, Danio rerio [Houston 1987, Shimizu 1994, Sato 2001, Schmidt 1995, Ito 1997, Richards 2002, Hirano 1997, Hartshorne 1998, Belik 2006, Lubomirov 2006, Goeckeler 2005, Lontay 2004, Wu 2005, Wardle 2006, Matsumura 2007, Okamoto 2006, Lee 2007, Koga 2007, Eto 2007, Mizuno 2008, Sharma 2008, Wang 2009, Ogut 2008, Ratz 2009, Borman 2009]
- further papers [Webb 2009, Kiss 2008, Umeda 2008, Khromov 2009, Cole 2011, Matsumura 2011, Okada 2010, Sun 2011, Shichi 2010, Scotto-Lavino 2010, Kim 2012, Lee 2012, Ryan 2013, Majumder 2012, Jayashankar 2013, Sutherland 2016, Zheng 2015, Valencia-Exposito 2016]
- 4 different protein phosphatases are active towards isolated myosin light-chains: SMP-I, SMP-II, SMP-III, SMP-IV; Meleagris gallopavo [Pato 1988]
- 72.5 kDa N-terminal fragment of the 110 kDa subunit; Rattus norvegicus [Gailly 1996]
- BALB/c; Mus musculus, Mus musculus BALB/c [Parra 2007]
- Japanese male white; Oryctolagus cuniculus [Azam 2007]
- KAMPPase: kinase- and myosin-associated protein phosphatase, a myofibrillar form of smooth muscle myosin light chain phosphatase forms a multienzyme complex with myosin light chain kinase; Meleagris gallopavo [Sobieszek 1997]
- MLCP; Gallus gallus, Gallus gallus MLCP, Meleagris gallopavo, Meleagris gallopavo MLCP [Zhang 1997, Ikebe 1999]
- MLCP, i.e. protein phosphatase type 1; Sus scrofa [Etter 2001]
- MLCPPase, member of type 1 phosphatases; Homo sapiens [Parizi 2000]
- MP, protein phosphatase type 1; Gallus gallus [Hartshorne 1998]
- Madin Darby; Canis lupus familiaris, Canis lupus familiaris Madin Darby [Watanabe 2007]
- New Zealand White rabbits, MLCP; Oryctolagus cuniculus [Niiro 2003]
- PP-1; Gallus gallus, Gallus gallus PP-1 [Alessi 1992]
- PP-1 and PP-2A; Homo sapiens [Muranyi 1998]
- PP-1M; Gallus gallus, Gallus gallus PP-1M [Langsetmo 2001]
- SMPP-1M; Sus scrofa, Sus scrofa SMPP-1M [Gailly 1996]
- Sprague-Dawley; Rattus norvegicus, Rattus norvegicus Sprague-Dawley [Jeon 2007, Tomasek 2006]
- Sprague-Dawley, virgin rat, pregnant rat, in pregnant rats with hypertension; Rattus norvegicus [Lu 2008]
- catalytic subunit PP1c; Meleagris gallopavo [Hirano 1997]
- full-length and deletion mutants; Gallus gallus [Wu 2005]
- isoenzyme PP-1M and PP-2A, not isoenzyme PP-1G; Bos taurus [Chisholm 1988]
- isoforms of enzyme targeting subunit 1, MYPT 1; Rattus norvegicus [Payne 2004, Karim 2004, Payne 2006]
- isoforms of enzyme targeting subunit, MYPT 1; Homo sapiens [Xia 2005]
- male albino rabbits, MLCP, i.e. protein phosphatase type 1; Oryctolagus cuniculus [Kitazawa 2003]
- mutant in the myosin phosphatase-targeting subunit Mbs enhances the lethality of flapwing, flw, and JNK phosphatase puckered, puc, mutants; Drosophila melanogaster [Kirchner 2007]
- myosin-associated PP-1M; Homo sapiens [Essler 1998]
- myosin-binding subunit of MLCP; Rattus norvegicus [Niiro 2003]
- myosin-bound form PP-1M, glycogen-bound form PP-1G and PP-2A; Oryctolagus cuniculus [Chisholm 1988]
- normal and pulmonary hypertensive fetal sheep, MLCP, protein phosphatase type 1; Ovis aries [Belik 1998]
- recombinant protein; Rattus norvegicus [Koga 2005]
- smooth muscle phosphatase I, i.e. SMP-I; Meleagris gallopavo [Pato 1983]
- wild type, DMBS null mutants and transheterozygotes with stronger and weaker alleles; Drosophila melanogaster [Mitonaka 2007]
- PPP1R12A (O14974); Homo sapiens [Mori 2009, Khasnis 2014, Iwasaki 2013, Horvath 2018, Lee 2015, Lartey 2016]
- Ppp1r12a (Q10728); Rattus norvegicus [Shibata 2015]
- PPP1R12A (Q90623); Gallus gallus [Sutherland 2016]
- Ppp1r12a (Q9DBR7); Mus musculus [Qiao 2014, Iwasaki 2013, Horvath 2018, Chen 2015]
- PPP1R12B (O60237) (PPP1R12B (O60237): heart-specific small regulatory subunit isoform hHS-M21 A of MLCP; PPP1R12B (O60237): heart-specific small regulatory subunit isoform hHS-M21 B of MLCP); Homo sapiens [Arimura 2001]
- Q9TV77 (89.6 kDa fragment of MYPT1, an isoform of the 130 kDa regulatory subunit of myosin phosphatase); Sus scrofa [Hirano 1999]
- Z4YIS0 (protein phosphatase 1 regulatory subunit 12A); Danio rerio [Bremer 2016]

References:
[Sobieszek 1997] Sobieszek, A.; Borkowski, J.; Babiychuk, V.S. Purification and characterization of a smooth muscle myosin light chain kinase-phosphatase complex (1997), J. Biol. Chem., 272, 7034-7041.
[Pato 1983] Pato, M.D.; Adelstein, R.S. Purification and characterization of a multisubunit phosphatase from turkey gizzard smooth muscle. The effect of calmodulin binding to myosin light chain kinase on dephosphorylation (1983), J. Biol. Chem., 258, 7047-7054.
[Houston 1987] Houston, M.E.; Lingley, M.D.; Stuart, D.S.; Grange, R.W. Myosin light chain phosphorylation in intact human muscle (1987), FEBS Lett., 219, 469-471.
[Pato 1988] Pato, M.D.; Kerc, E. Purification of smooth muscle myosin phosphatase from turkey gizzard (1988), Methods Enzymol., 159, 446-453.
[Shimizu 1994] Shimizu, H.; Ito, M.; Miyahara, M.; Ichikawa, K.; Okubo, S.; Konishi, T.; Naka, M.; Tanaka, T.; Hirano, K.; Hartshorne, D.J.; Nakano, T. Characterization of the myosin-binding subunit of smooth muscle myosin phosphatase (1994), J. Biol. Chem., 269, 30407-30411.
[Chisholm 1988] Chisholm, A.A.K.; Cohen, P. The myosin-bound form of protein phosphatase 1 (PP-1M) is the enzyme that dephosphorylates native myosin in skeletal and cardiac muscles (1988), Biochim. Biophys. Acta, 971, 163-169.
[Alessi 1992] Alessi, D.; MacDougall, L.K.; Sola, M.M.; Ikebe, M.; Cohen, P. The control of protein phosphatase-1 by targetting subunits. The major myosin phosphatase in avian smooth muscle is a novel form of protein phosphatase-1 (1992), Eur. J. Biochem., 210, 1023-1035.
[Sato 2001] Sato, O.; Ogawa, Y. Myosin assembly critical for the enzyme activity of smooth muscle myosin phosphatase: Effects of MgATP, ionic strength, and Mg2+ (2001), J. Biochem., 129, 881-889.
[Hirano 1999] Hirano, M.; Niiro, N.; Hirano, K.; Nishimura, J.; Hartshorne, D.J.; Kanaide, H. Expression, subcellular localization, and cloning of the 130-kDa regulatory subunit of myosin phosphatase in porcine aortic endothelial cells (1999), Biochem. Biophys. Res. Commun., 254, 490-496.
[Zhang 1997] Zhang, Y.; Mabuchi, K.; Tao, T. Expression in insect cells and characterization of the 110 kDa anchoring subunit of myosin light chain phosphatase (1997), Biochim. Biophys. Acta, 1343, 51-58.
[Schmidt 1995] Schmidt, U.S.; Troschka, M.; Pfitzer, G. The variable coupling between force and myosin light chain phosphorylation in Triton-skinned chicken gizzard fibre bundles: Role of myosin light chain phosphatase (1995), Pflugers Arch., 429, 708-715.
[Kitazawa 2003] Kitazawa, T.; Eto, M.; Woodsome, T.P.; Khalequzzaman, M. Phosphorylation of the myosin phosphatase targeting subunit and CPI-17 during Ca2+ sensitization in rabbit smooth muscle (2003), J. Physiol., 546, 879-889.
[Ito 1997] Ito, M.; Feng, J.; Tsujino, S.; Inagaki, N.; Inagaki, M.; Tanaka, J.; Ichikawa, K.; Hartshorne, D.J.; Nakano, T. Interaction of smooth muscle myosin phosphatase with phospholipids (1997), Biochemistry, 36, 7607-7614.
[Gailly 1996] Gailly, P.; Wu, X.; Haystead, T.A.J.; Somlyo, A.P.; Cohen, P.T.W.; Cohen, P.; Somlyo, A.V. Regions of the 110-kDa regulatory subunit M110 required for regulation of myosin-light-chain-phosphatase activity in smooth muscle (1996), Eur. J. Biochem., 239, 326-332.
[Belik 1998] Belik, J.; Majumdar, R.; Fabris, V.E.; Kerc, E.; Pato, M.D. Myosin light chain phosphatase and kinase abnormalities in fetal sheep pulmonary hypertension (1998), Pediatr. Res., 43, 57-61.
[Richards 2002] Richards, C.T.; Ogut, O.; Brozovich, F.V. Agonist-induced force enhancement. The role of isoforms and phosphorylation of the myosin-targeting subunit of myosin light chain phosphatase (2002), J. Biol. Chem., 277, 4422-4427.
[Langsetmo 2001] Langsetmo, K.; Stafford, W.F., 3rd; Mabuchi, K.; Tao, T. Recombinant small subunit of smooth muscle myosin light chain phosphatase. Molecular properties and interactions with the targeting subunit (2001), J. Biol. Chem., 276, 34318-34322.
[Etter 2001] Etter, E.F.; Eto, M.; Wardle, R.L.; Brautigan, D.L.; Murphy, R.A. Activation of myosin light chain phosphatase in intact arterial smooth muscle during nitric oxide-induced relaxation (2001), J. Biol. Chem., 276, 34681-34685.
[Ikebe 1999] Ikebe, R.; Reardon, S.; Mitsui, T.; Ikebe, M. Role of the N-terminal region of the regulatory light chain in the dephosphorylation of myosin by myosin light chain phosphatase (1999), J. Biol. Chem., 274, 30122-30126.
[Muranyi 1998] Muranyi, A.; Erdodi, F.; Ito, M.; Gergely, P.; Hartshorne, D.J. Identification and localization of myosin phosphatase in human platelets (1998), Biochem. J., 330, 225-231.
[Niiro 2003] Niiro, N.; Koga, Y.; Ikebe, M. Agonist-induced changes in the phosphorylation of the myosin-binding subunit of myosin light chain phosphatase and CPI17, two regulatory factors of myosin light chain phosphatase, in smooth muscle (2003), Biochem. J., 369, 117-128.
[Essler 1998] Essler, M.; Amano, M.; Kruse, H.J.; Kaibuchi, K.; Weber, P.C.; Aepfelbacher, M. Thrombin inactivates myosin light chain phosphatase via Rho and its target Rho kinase in human endothelial cells (1998), J. Biol. Chem., 273, 21867-21874.
[Hirano 1997] Hirano, K.; Phan, B.C.; Hartshorne, D.J. Interactions of the subunits of smooth muscle myosin phosphatase (1997), J. Biol. Chem., 272, 3683-3688.
[Arimura 2001] Arimura, T.; Suematsu, N.; Zhou, Y.B.; Nishimura, J.; Satoh, S.; Takeshita, A.; Kanaide, H.; Kimura, A. Identification, characterization, and functional analysis of heart-specific myosin light chain phosphatase small subunit (2001), J. Biol. Chem., 276, 6073-6082.
[Parizi 2000] Parizi, M.; Howard, E.W.; Tomasek, J.J. Regulation of LPA-promoted myofibroblast contraction: Role of Rho, myosin light chain kinase, and myosin light chain phosphatase (2000), Exp. Cell Res., 254, 210-220.
[Hartshorne 1998] Hartshorne, D.J. Myosin phosphatase: Subunits and interactions (1998), Acta Physiol. Scand., 164, 483-493.
[Payne 2004] Payne, M.C.; Zhang, H.Y.; Shirasawa, Y.; Koga, Y.; Ikebe, M.; Benoit, J.N.; Fisher, S.A. Dynamic changes in expression of myosin phosphatase in a model of portal hypertension (2004), Am. J. Physiol., 286, H1801-H1810.
[Belik 2006] Belik, J.; Kerc, E.; Pato, M.D. Rat pulmonary arterial smooth muscle myosin light chain kinase and phosphatase activities decrease with age (2006), Am. J. Physiol., 290, L509-516.
[Karim 2004] Karim, S.M.; Rhee, A.Y.; Given, A.M.; Faulx, M.D.; Hoit, B.D.; Brozovich, F.V. Vascular reactivity in heart failure: role of myosin light chain phosphatase (2004), Circ. Res., 95, 612-618.
[Lubomirov 2006] Lubomirov, L.T.; Reimann, K.; Metzler, D.; Hasse, V.; Stehle, R.; Ito, M.; Hartshorne, D.J.; Gagov, H.; Pfitzer, G.; Schubert, R. Urocortin-induced decrease in Ca2+ sensitivity of contraction in mouse tail arteries is attributable to cAMP-dependent dephosphorylation of MYPT1 and activation of myosin light chain phosphatase (2006), Circ. Res., 98, 1159-1167.
[Xia 2005] Xia, D.; Stull, J.T.; Kamm, K.E. Myosin phosphatase targeting subunit 1 affects cell migration by regulating myosin phosphorylation and actin assembly (2005), Exp. Cell Res., 304, 506-517.
[Goeckeler 2005] Goeckeler, Z.M.; Wysolmerski, R.B. Myosin phosphatase and cofilin mediate cAMP/cAMP-dependent protein kinase-induced decline in endothelial cell isometric tension and myosin II regulatory light chain phosphorylation (2005), J. Biol. Chem., 280, 33083-33095.
[Koga 2005] Koga, Y.; Ikebe, M. p116Rip decreases myosin II phosphorylation by activating myosin light chain phosphatase and by inactivating RhoA (2005), J. Biol. Chem., 280, 4983-4991.
[Lontay 2004] Lontay, B.; Serfozo, Z.; Gergely, P.; Ito, M.; Hartshorne, D.J.; Erdodi, F. Localization of myosin phosphatase target subunit 1 in rat brain and in primary cultures of neuronal cells (2004), J. Comp. Neurol., 478, 72-87.
[Payne 2006] Payne, M.C.; Zhang, H.Y.; Prosdocimo, T.; Joyce, K.M.; Koga, Y.; Ikebe, M.; Fisher, S.A. Myosin phosphatase isoform switching in vascular smooth muscle development (2006), J. Mol. Cell. Cardiol., 40, 274-282.
[Wu 2005] Wu, Y.; Muranyi, A.; Erdodi, F.; Hartshorne, D.J. Localization of myosin phosphatase target subunit and its mutants (2005), J. Muscle Res. Cell Motil., 26, 123-134.
[Wardle 2006] Wardle, R.L.; Gu, M.; Ishida, Y.; Paul, R.J. Ca2+-desensitizing hypoxic vasorelaxation: pivotal role for the myosin binding subunit of myosin phosphatase (MYPT1) in porcine coronary artery (2006), J. Physiol., 572, 259-267.
[Lu 2008] Lu, Y.; Zhang, H.; Gokina, N.I.; Mandala, M.; Sato, O.; Ikebe, M.; Osol, G.; Fisher, S.A. Uterine artery myosin phosphatase isoform switching and increased sensitivity to SNP in a rat L-NAME model of hypertension of pregnancy (2008), Am. J. Physiol. Cell Physiol., 294, C564-C571.
[Matsumura 2007] Matsumura, F.; Hartshorne, D.J. Myosin phosphatase target subunit: Many roles in cell function (2007), Biochem. Biophys. Res. Commun., 369, 149-56.
[Okamoto 2006] Okamoto, R.; Kato, T.; Mizoguchi, A.; Takahashi, N.; Nakakuki, T.; Mizutani, H.; Isaka, N.; Imanaka-Yoshida, K.; Kaibuchi, K.; Lu, Z.; Mabuchi, K.; Tao, T.; Hartshorne, D.J.; Nakano, T.; Ito, M. Characterization and function of MYPT2, a target subunit of myosin phosphatase in heart (2006), Cell. Signal., 18, 1408-1416.
[Jeon 2007] Jeon, S.B.; Kim, G.; Kim, J.I.; Seok, Y.M.; Kim, S.H.; Suk, K.; Shin, H.M.; Lee, Y.H.; Kim, I.K. Flavone inhibits vascular contraction by decreasing phosphorylation of the myosin phosphatase target subunit (2007), Clin. Exp. Pharmacol. Physiol., 34, 1116-1120.
[Mitonaka 2007] Mitonaka, T.; Muramatsu, Y.; Sugiyama, S.; Mizuno, T.; Nishida, Y. Essential roles of myosin phosphatase in the maintenance of epithelial cell integrity of Drosophila imaginal disc cells (2007), Dev. Biol., 309, 78-86.
[Parra 2007] Parra, M.; Mahmoudi, T.; Verdin, E. Myosin phosphatase dephosphorylates HDAC7, controls its nucleocytoplasmic shuttling, and inhibits apoptosis in thymocytes (2007), Genes Dev., 21, 638-643.
[Kirchner 2007] Kirchner, J.; Gross, S.; Bennett, D.; Alphey, L. The nonmuscle myosin phosphatase PP1beta (flapwing) negatively regulates Jun N-terminal kinase in wing imaginal discs of Drosophila (2007), Genetics, 175, 1741-1749.
[Lee 2007] Lee, E.; Hayes, D.B.; Langsetmo, K.; Sundberg, E.J.; Tao, T.C. Interactions between the leucine-zipper motif of cGMP-dependent protein kinase and the C-terminal region of the targeting subunit of myosin light chain phosphatase (2007), J. Mol. Biol., 373, 1198-1212.
[Azam 2007] Azam, M.A.; Yoshioka, K.; Ohkura, S.; Takuwa, N.; Sugimoto, N.; Sato, K.; Takuwa, Y. Ca2+-independent, inhibitory effects of cyclic adenosine 5-monophosphate on Ca2+ regulation of phosphoinositide 3-kinase C2alpha, Rho, and myosin phosphatase in vascular smooth muscle (2007), J. Pharmacol. Exp. Ther., 320, 907-916.
[Watanabe 2007] Watanabe, T.; Hosoya, H.; Yonemura, S. Regulation of myosin II dynamics by phosphorylation and dephosphorylation of its light chain in epithelial cells (2007), Mol. Biol. Cell, 18, 605-616.
[Koga 2007] Koga, Y.; Ikebe, M. A novel regulatory mechanism of myosin light chain phosphorylation via binding of 14-3-3 to myosin phosphatase (2007), Mol. Biol. Cell, 19, 1062-1071.
[Eto 2007] Eto, M.; Kitazawa, T.; Matsuzawa, F.; Aikawa, S.; Kirkbride, J.A.; Isozumi, N.; Nishimura, Y.; Brautigan, D.L.; Ohki, S. Phosphorylation-induced conformational switching of CPI-17 produces a potent myosin phosphatase inhibitor (2007), Structure, 15, 1591-1602.
[Tomasek 2006] Tomasek, J.J.; Vaughan, M.B.; Kropp, B.P.; Gabbiani, G.; Martin, M.D.; Haaksma, C.J.; Hinz, B. Contraction of myofibroblasts in granulation tissue is dependent on Rho/Rho kinase/myosin light chain phosphatase activity (2006), Wound Repair Regen., 14, 313-320.
[Mizuno 2008] Mizuno, Y.; Isotani, E.; Huang, J.; Ding, H.; Stull, J.T.; Kamm, K.E. Myosin light chain kinase activation and calcium sensitization in smooth muscle in vivo (2008), Am. J. Physiol. Cell Physiol., 295, C358-C364.
[Sharma 2008] Sharma, A.K.; Zhou, G.P.; Kupferman, J.; Surks, H.K.; Christensen, E.N.; Chou, J.J.; Mendelsohn, M.E.; Rigby, A.C. Probing the interaction between the coiled-coil leucine zipper of cGMP-dependent protein kinase Ialpha and the C-terminus of the myosin binding subunit of the myosin light chain phosphatase (2008), J. Biol. Chem., 283, 32860-32869.
[Wang 2009] Wang, Y.; Zheng, X.R.; Riddick, N.; Bryden, M.; Baur, W.; Zhang, X.; Surks, H.K. ROCK isoform regulation of myosin phosphatase and contractility in vascular smooth muscle cells (2009), Circ. Res., 104, 531-540.
[Ogut 2008] Ogut, O.; Brozovich, F.V. The potential role of MLC phosphatase and MAPK signalling in the pathogenesis of vascular dysfunction in heart failure (2008), J. Cell. Mol. Med., 12, 2158-2164.
[Ratz 2009] Ratz, P.H.; Miner, A.S. Role of protein kinase Czeta and calcium entry in KCl-induced vascular smooth muscle calcium sensitization and feedback control of cellular calcium levels (2009), J. Pharmacol. Exp. Ther., 328, 399-408.
[Borman 2009] Borman, M.A.; Freed, T.A.; Haystead, T.A.; Macdonald, J.A. The role of the calponin homology domain of smoothelin-like 1 (SMTNL1) in myosin phosphatase inhibition and smooth muscle contraction (2009), Mol. Cell. Biochem., 327, 93-100.
[Webb 2009] Webb, J.D.; Muranyi, A.; Pugh, C.W.; Ratcliffe, P.J.; Coleman, M.L. MYPT1, the targeting subunit of smooth-muscle myosin phosphatase, is a substrate for the asparaginyl hydroxylase factor inhibiting hypoxia-inducible factor (FIH) (2009), Biochem. J., 420, 327-333.
[Kiss 2008] Kiss, A.; Lontay, B.; Becsi, B.; Markasz, L.; Olah, E.; Gergely, P.; Erdodi, F. Myosin phosphatase interacts with and dephosphorylates the retinoblastoma protein in THP-1 leukemic cells: its inhibition is involved in the attenuation of daunorubicin-induced cell death by calyculin-A (2008), Cell. Signal., 20, 2059-2070.
[Umeda 2008] Umeda, D.; Yamada, K.; Tachibana, H. H89 (N-[2-(p-bromocinnamylamino)ethyl]-5-isoquinolinesulfonamide) induces reduction of myosin regulatory light chain phosphorylation and inhibits cell proliferation (2008), Eur. J. Pharmacol., 590, 61-66.
[Khromov 2009] Khromov, A.; Choudhury, N.; Stevenson, A.S.; Somlyo, A.V.; Eto, M. Phosphorylation-dependent autoinhibition of myosin light chain phosphatase accounts for Ca2+ sensitization force of smooth muscle contraction (2009), J. Biol. Chem., 284, 21569-21579.
[Mori 2009] Mori, S.; Iwaoka, R.; Eto, M.; Ohki, S. Solution structure of the inhibitory phosphorylation domain of myosin phosphatase targeting subunit 1 (2009), Proteins, 77, 732-735.
[Cole 2011] Cole, W.C.; Welsh, D.G. Role of myosin light chain kinase and myosin light chain phosphatase in the resistance arterial myogenic response to intravascular pressure (2011), Arch. Biochem. Biophys., 510, 160-173.
[Matsumura 2011] Matsumura, F.; Yamakita, Y.; Yamashiro, S. Myosin light chain kinases and phosphatase in mitosis and cytokinesis (2011), Arch. Biochem. Biophys., 510, 76-82.
[Okada 2010] Okada, C.; Nakamura, A.; Tomioka, S.; Kohama, K.; Kaneko, T.S. Purification and characterization of the plasmodial phosphatase that hydrolyses the phosphorylated light chain of Physarum myosin II from Physarum polycephalum (2010), Cell Biol. Int., 34, 827-835.
[Sun 2011] Sun, Y.; Yan, Y.; Denef, N.; Schuepbach, T. Regulation of somatic myosin activity by protein phosphatase 1beta controls Drosophila oocyte polarization (2011), Development, 138, 1991-2001.
[Shichi 2010] Shichi, D.; Arimura, T.; Ishikawa, T.; Kimura, A. Heart-specific small subunit of myosin light chain phosphatase activates rho-associated kinase and regulates phosphorylation of myosin phosphatase target subunit 1 (2010), J. Biol. Chem., 285, 33680-33690.
[Scotto-Lavino 2010] Scotto-Lavino, E.; Garcia-Diaz, M.; Du, G.; Frohman, M.A. Basis for the isoform-specific interaction of myosin phosphatase subunits protein phosphatase 1c beta and myosin phosphatase targeting subunit 1 (2010), J. Biol. Chem., 285, 6419-6424.
[Kim 2012] Kim, K.M.; Csortos, C.; Czikora, I.; Fulton, D.; Umapathy, N.S.; Olah, G.; Verin, A.D. Molecular characterization of myosin phosphatase in endothelium (2012), J. Cell. Physiol., 227, 1701-1708.
[Lee 2012] Lee, J.H.; Palaia, T.; Ragolia, L. Impaired insulin-stimulated myosin phosphatase Rho-interacting protein signaling in diabetic Goto-Kakizaki vascular smooth muscle cells (2012), Am. J. Physiol. Cell Physiol., 302, C1371-C1381.
[Khasnis 2014] Khasnis, M.; Nakatomi, A.; Gumpper, K.; Eto, M. Reconstituted human myosin light chain phosphatase reveals distinct roles of two inhibitory phosphorylation sites of the regulatory subunit, MYPT1 (2014), Biochemistry, 53, 2701-2709.
[Ryan 2013] Ryan, T.; Shelton, M.; Lambert, J.P.; Malecova, B.; Boisvenue, S.; Ruel, M.; Figeys, D.; Puri, P.L.; Skerjanc, I.S. Myosin phosphatase modulates the cardiac cell fate by regulating the subcellular localization of Nkx2.5 in a Wnt/Rho-associated protein kinase-dependent pathway (2013), Circ. Res., 112, 257-266.
[Majumder 2012] Majumder, P.; Aranjuez, G.; Amick, J.; McDonald, J.A. Par-1 controls myosin-II activity through myosin phosphatase to regulate border cell migration (2012), Curr. Biol., 22, 363-372.
[Qiao 2014] Qiao, Y.N.; He, W.Q.; Chen, C.P.; Zhang, C.H.; Zhao, W.; Wang, P.; Zhang, L.; Wu, Y.Z.; Yang, X.; Peng, Y.J.; Gao, J.M.; Kamm, K.E.; Stull, J.T.; Zhu, M.S. Myosin phosphatase target subunit 1 (MYPT1) regulates the contraction and relaxation of vascular smooth muscle and maintains blood pressure (2014), J. Biol. Chem., 289, 22512-22523.
[Iwasaki 2013] Iwasaki, T.; Katayama, T.; Kohama, K.; Endo, Y.; Sawasaki, T. Myosin phosphatase is inactivated by caspase-3 cleavage and phosphorylation of myosin phosphatase targeting subunit 1 during apoptosis (2013), Mol. Biol. Cell, 24, 748-756.
[Jayashankar 2013] Jayashankar, V.; Nguyen, M.J.; Carr, B.W.; Zheng, D.C.; Rosales, J.B.; Rosales, J.B.; Weiser, D.C. Protein phosphatase 1 beta paralogs encode the zebrafish myosin phosphatase catalytic subunit (2013), PLoS ONE, 8, e75766.
[Sutherland 2016] Sutherland, C.; MacDonald, J.A.; Walsh, M.P. Analysis of phosphorylation of the myosin-targeting subunit of myosin light chain phosphatase by Phos-tag SDS-PAGE (2016), Am. J. Physiol. Cell Physiol., 310, C681-C691 .
[Horvath 2018] Horvath, D.; Sipos, A.; Major, E.; Konya, Z.; Batori, R.; Dedinszki, D.; Szoell Si, A.; Tamas, I.; Ivan, J.; Kiss, A.; Erd di, F.; Lontay, B. Myosin phosphatase accelerates cutaneous wound healing by regulating migration and differentiation of epidermal keratinocytes via Akt signaling pathway in human and murine skin (2018), Biochim. Biophys. Acta, 1864, 3268-3280 .
[Shibata 2015] Shibata, K.; Sakai, H.; Huang, Q.; Kamata, H.; Chiba, Y.; Misawa, M.; Ikebe, R.; Ikebe, M. Rac1 regulates myosin II phosphorylation through regulation of myosin light chain phosphatase (2015), J. Cell. Physiol., 230, 1352-1364 .
[Chen 2015] Chen, C.; Chen, X.; Qiao, Y.; Wang, P.; He, W.; Zhang, C.; Zhao, W.; Gao, Y.; Chen, C.; Tao, T.; Sun, J.; Wang, Y.; Gao, N.; Kamm, K.; Stull, J.; Zhu, M. In vivo roles for myosin phosphatase targeting subunit-1 phosphorylation sites T694 and T852 in bladder smooth muscle contraction (2015), J. Physiol., 593, 681-700 .
[Zheng 2015] Zheng, X.; Heaps, C.; Fisher, S. Myosin phosphatase isoforms and related transcripts in the pig coronary circulation and effects of exercise and chronic occlusion (2015), Microvasc. Res., 98, 166-171 .
[Valencia-Exposito 2016] Valencia-Exposito, A.; Grosheva, I.; Miguez, D.G.; Gonzalez-Reyes, A.; Martin-Bermudo, M.D. Myosin light-chain phosphatase regulates basal actomyosin oscillations during morphogenesis (2016), Nat. Commun., 7, 10746 .
[Bremer 2016] Bremer, J.; Granato, M. Myosin phosphatase fine-tunes zebrafish motoneuron position during axonogenesis (2016), PLoS Genet., 12, e1006440 .
[Lee 2015] Lee, E.; Stafford, W.3. Interaction of myosin phosphatase target subunit (MYPT1) with myosin phosphatase-RhoA interacting protein (MRIP) a role of glutamic acids in the interaction (2015), PLoS One, 10, e0139875 .
[Lartey 2016] Lartey, J.; Taggart, J.; Robson, S.; Taggart, M. Altered expression of human smooth muscle myosin phosphatase targeting (MYPT) isovariants with pregnancy and labor (2016), PLoS ONE, 11, e0164352 .